Pathway figure: MDSC-dependent promotion of PMN formation and evolution
Paper: MDSCs: Key Criminals of Tumor Pre-metastatic Niche Formation. Yungang Wang, et al. Front Immunol. 2019;10:172. PMC6374299, F2
Candidate Homo sapiens genes, from OCR of the figure and alias matching: MMP9, S100A8, ARG1, TLR4, CXCL12, CXCR4, HMGB1
Candidate Mus musculus genes, from OCR of the figure and alias matching: Mmp9, S100a8, Saa3, Tlr4, Cxcl12, Cxcr4, Hmgb1

Caption: Mechanisms of MDSC-dependent promotion of PMN formation and evolution. MDSC-derived factors participate in the stepwise evolution of the PMN through regulating local resident cells, resulting in a microenvironment that encourages the settlement and outgrowth of incoming cancer cells. (A) MDSCs stimulate lung fibroblasts to release tissue inhibitor of metalloproteinase 1 (TIMP1) by producing TGF-β, which promotes lung fibrosis. (B) VEGF-dependent induction of endothelial focal adhesion kinase (FAK) promotes E-selectin upregulation, which facilitates the adhesion of circulating tumor cells. VEGF triggers FAK-dependent vascular endothelial cadherin (VEC) phosphorylation in ECs and initiates paracellular permeability. (C) S100A8/9 and HMGB1 bind to RAGE on ECs and promote capillary-like tube formation and production of pro-inflammatory factor through the NF-κB signaling pathway, which is beneficial for angiogenesis and inflammation. (D) Exosomal S100A8/9 regulates SAA3 expression by ECs. SAA3 attracts macrophages to the pre-metastatic lungs through Toll-like receptor 4 (TLR4), which is beneficial for the formation of inflammatory microenvironment. (E) MMP9 damages the endothelial barrier of blood vessel through damaging tight junction protein claudin-5. (F) TGF-β induces fibronectin (FN) production and endogenous TIMP1 expression in hepatic stellate cells (HSCs) through phosphatidylinositol 3-kinase (PI3K). FN is conducive to tissue remodeling in the liver and initiate PMN formation. Moreover, circulating TIMP1-activated HSCs express C-X-C motif chemokine 12 (CXCL12), which induces MDSC and neutrophil migration through CXCR4 and creates a microenvironment in the liver that increases its susceptibility to tumor cells. (G) MDSCs suppress NK-and T-cell function by secreting immunosuppressive molecules and exosomes.
